A KEGG ortholog group

[Reactions catalysed]
  (3S)-3-Hydroxy-L-enduracididine <=> Preguanitoxin (R13741)

[Pathways]
  Biosynthesis of various other secondary metabolites (map00997)
  Metabolic pathways (map01100)
  Biosynthesis of secondary metabolites (map01110)

[Modules]
  Guanitoxin biosynthesis, arginine => guanitoxin (M01067)

This ortholog is guanitoxin biosynthesis transaminase.
KEGG ortholog K29193
Symbol: gntE
EC: 2.6.1.-

[Cross-references]
  COG: COG0001

[References]
  Lima ST et al. Biosynthesis of Guanitoxin Enables Global Environmental Detection in Freshwater Cyanobacteria. J Am Chem Soc 144:9372-9379 (2022) PMID:35583956
